A biochemical reaction

[Equation]
tert-Amyl alcohol + NADPH + H+ + Oxygen <=> Isoprenyl alcohol + NADP+ + 2 H2O

[Compounds]
* H2O (C00001, H2O)
* NADPH (C00005, C21H30N7O17P3)
* NADP+ (C00006, C21H29N7O17P3)
* Oxygen (C00007, O2)
* H+ (C00080, H)
* tert-Amyl alcohol (C21401, C5H12O)
* Isoprenyl alcohol (C21402)

[Substrate-product pairs]
* tert-Amyl alcohol / Isoprenyl alcohol (RC03448)

The reaction described above: tert-amyl alcohol,NADPH:oxygen oxidoreductase (1,2-dehydrogenating)
KEGG reaction R11477

[Enzymes]
* tert-amyl alcohol desaturase (EC 1.14.19.48)

[Cross-references]
* RHEA: 50371
